Pathway figure: Pharmacological Properties of 4′, 5, 7-Trihydroxyflavone (Apigenin) and Its Impact on Cell Signaling Pathways
Paper: Pharmacological Properties of 4′, 5, 7-Trihydroxyflavone (Apigenin) and Its Impact on Cell Signaling Pathways. Rameesha Abid, et al. Molecules. 2022 Jul;27(13):4304. PMC9267958, F2
Text mining of the figure suggests these Mus musculus genes: ras, Mtor, Bax, Ba2, Ba1

Caption: Modulation of PI3K/AKT/MTOR pathway by apigein.
